Transcription factor: IRF9 (interferon regulatory factor 9)
Species: Homo sapiens
Database: TRRUST v2
Content: regulatory links found by sentence-based text mining and checked by hand

Activated targets (5):
- CDKN1A (cyclin dependent kinase inhibitor 1A): PMID 15362048
- CDKN1B (cyclin dependent kinase inhibitor 1B): PMID 15362048
- NCAM1 (neural cell adhesion molecule 1): PMID 17431130
- PML (PML nuclear body scaffold): PMID 8681971
- SP100 (SP100 nuclear body protein): PMID 8681971

Repressed targets (2):
- IL27 (interleukin 27): PMID 20083668
- CCND2 (cyclin D2): PMID 15362048

Targets, direction not stated (1):
- IFIT3 (interferon induced protein with tetratricopeptide repeats 3): PMID 19351818, 20403236
